Nitrate and nitrite ammonification (SEED subsystem)

A scenario is the conversion of a defined substrate into a defined product. Each reaction list is pooled over the scenarios named above it and their alternative paths, so a single conversion may use only some of its reactions.

Scenario: Nitrate to Nitrite
  2 H2O + NH3 + 6 Cytochrome c3+ <=> H+ + Nitrite + 6 Cytochrome c2+ (EC 1.7.2.2)
  3 NADH + 4 H+ + Nitrite => 2 H2O + 3 NAD + NH3 (EC 1.6.6.-, 1.7.1.15, 1.7.1.4)
  2 H2O + NH3 + 6 Oxidizedferredoxin <=> 7 H+ + Nitrite + 6 Reducedferredoxin (EC 1.7.7.1)
  3 NADPH + 4 H+ + Nitrite => 2 H2O + 3 NADP + NH3 (EC 1.7.1.4)
  H2O + Nitrite + 2 Cytochrome c3+ <=> H+ + 2 Cytochrome c2+ + Nitrate (EC 1.7.99.4)

Scenario: Nitrite to Ammonia (2 paths)
  2 H2O + NH3 + 6 Cytochrome c3+ <=> H+ + Nitrite + 6 Cytochrome c2+ (EC 1.7.2.2)
  3 NADH + 4 H+ + Nitrite => 2 H2O + 3 NAD + NH3 (EC 1.6.6.-, 1.7.1.15, 1.7.1.4)
  2 H2O + NH3 + 6 Oxidizedferredoxin <=> 7 H+ + Nitrite + 6 Reducedferredoxin (EC 1.7.7.1)
  3 NADPH + 4 H+ + Nitrite => 2 H2O + 3 NADP + NH3 (EC 1.7.1.4)
  H2O + Nitrite + 2 Cytochrome c3+ <=> H+ + 2 Cytochrome c2+ + Nitrate (EC 1.7.99.4)
  O2 + 2 Nitrite => 2 H+ + 2 Nitrate